OR2H2 (olfactory receptor, family 2, subfamily H, member 2)
Signalling relations curated in SPIKE. Organism: Homo sapiens.

Member of: Olfactory receptors-F2 (family)